Pathway: UMP biosynthesis via salvage pathway
Organism: Pseudomonas entomophila (strain DSM 28517 / CCUG 61470 / CECT 7985 / L48)

Class: Pyrimidine metabolism

Sub-pathway: UMP from uracil
Step 1 of 1: Uracil phosphoribosyltransferase, gene upp (PSEEN0888), UniProt Q1IEV9, EC 2.4.2.9
  UMP + diphosphate = 5-phospho-alpha-D-ribose 1-diphosphate + uracil [RHEA:13017]
  Cofactors: Mg(2+)
  Regulation: Allosterically activated by GTP.
  Evidence for the pathway: by sequence model
